MNXR179273: 1.2.1.13-RXN

Reaction: D-glyceraldehyde 3-phosphate + NADP(+) + phosphate = 2 H(+) + NADPH + (2R)-2,3-bisphosphoglycerate
Mass and charge balanced.
Compounds:
- D-glyceraldehyde 3-phosphate (MNXM1372045; chebi:59776), C3H5O6P, charge -2, SMILES O=C[C@H](O)COP(=O)([O-])[O-]
- NADP(+) (MNXM5; chebi:58349), C21H25N7O17P3, charge -3, SMILES NC(=O)C1=CC=C[N+]([C@@H]2O[C@H](COP(=O)([O-])OP(=O)([O-])OC[C@H]3O[C@@H](N4C=NC5=C4N=CN=C5N)[C@H](OP(=O)([O-])[O-])[C@@H]3O)[C@@H](O)[C@H]2O)=C1
- phosphate (MNXM9; chebi:43474), HO4P, charge -2, SMILES [H]OP(=O)([O-])[O-]
- H(+) (MNXM1; mnx:PROTON), H, charge 1, SMILES [H+]
- NADPH (MNXM738702; chebi:57783), C21H26N7O17P3, charge -4, SMILES NC(=O)C1=CN([C@@H]2O[C@H](COP(=O)([O-])OP(=O)([O-])OC[C@H]3O[C@@H](N4C=NC5=C4N=CN=C5N)[C@H](OP(=O)([O-])[O-])[C@@H]3O)[C@@H](O)[C@H]2O)C=CC1
- (2R)-2,3-bisphosphoglycerate (MNXM892; chebi:58248), C3H3O10P2, charge -5, SMILES O=C([O-])[C@@H](COP(=O)([O-])[O-])OP(=O)([O-])[O-]
EC numbers: 1.2.1.13 (glyceraldehyde-3-phosphate dehydrogenase (NADP(+)) (phosphorylating))

The same reaction in each source database:
- ModelSEED rxn30562 (1.2.1.13-RXN; reac_17): NADP + Phosphate + Glyceraldehyde3-phosphate = NADPH + 2 H+ + DPG
